MNXR138239: 6,7-dihydropteridine reduction

Reaction: (6R)-5,10-methylene-5,6,7,8-tetrahydrofolate + 5,6,7,8-tetrahydrobiopterin = (6S)-5-methyl-5,6,7,8-tetrahydrofolate + (6R)-L-erythro-6,7-dihydrobiopterin
Mass and charge balanced.
Compounds:
- (6R)-5,10-methylene-5,6,7,8-tetrahydrofolate (MNXM1102150; chebi:15636), C20H21N7O6, charge -2, SMILES NC1=NC2=C(C(=O)N1)N1CN(C3=CC=C(C(=O)N[C@@H](CCC(=O)[O-])C(=O)[O-])C=C3)C[C@H]1CN2
- 5,6,7,8-tetrahydrobiopterin (MNXM1364258; chebi:15372), C9H15N5O3, charge 0, SMILES CC(O)C(O)C1CNC2=C(N1)C(=O)NC(N)=N2
- (6S)-5-methyl-5,6,7,8-tetrahydrofolate (MNXM1363963; chebi:18608), C20H23N7O6, charge -2, SMILES CN1C2=C(N=C(N)NC2=O)NC[C@@H]1CNC1=CC=C(C(=O)N[C@@H](CCC(=O)[O-])C(=O)[O-])C=C1
- (6R)-L-erythro-6,7-dihydrobiopterin (MNXM730235; chebi:43120), C9H13N5O3, charge 0, SMILES C[C@H](O)[C@H](O)[C@H]1CNC2=NC(N)=NC(=O)C2=N1

The same reaction in each source database:
- BiGG DHPR2 (6,7-dihydropteridine reduction): H+ + 5,10-Methylenetetrahydrofolate + Tetrahydrobiopterin = 5-Methyltetrahydrofolate + 6,7-Dihydrobiopterin
